EC 2.7.8.27: sphingomyelin synthase (BRENDA) (part 3 of 3)
Function in Mus musculus: physiological function (in SMS2 knockout mice, SMS2 deficiency significantly decreases very long chain sphingomyelin (d18:1/22:0 and d18:1/24:0 or d18:0/24:1) and increases very long chain ceramie (d18:1/24:0 or d18:0/24:1 and d18:1/24:1), but not long chain sphingomyelin (d18:1/16:0, d18:1/18:0 or d18:0/18:1 and d18:1/18:1) in plasma. Presence of sphingomyelin d18:1/24:0 strongly upregulated several macrophage activation markers, sphingomyelin d18:1/6:0 and ceramide d18:1/24:0 however, does not) [Sakamoto 2017]; physiological function (Sms1-/- mice show a spermatogenesis defect, characterized by sloughing of spermatocytes and spermatids, causing progressive infertility of male homozygotes. A reduction in several long chain unsaturated phosphatidylcholins, lysophosphatidylcholins and sphingolipids is observed in the testes of mutants, together with blood-testis barrier dysfunction. A supplementary diet of the essential omega-3 docosahexaenoic acid and eicosapentaenoic acid diminishes germ cell sloughing from the seminiferous epithelium and restores spermatogenesis and fertility in 50% of previously infertile mutants) [Wittmann 2016]
Expression in Mus musculus: up-regulated (lipopolysaccharide induction analyzed in an ALI mouse model, compared with the control group, the mRNA and protein levels of CD14 are significantly increased, and the activity of SMS and expression of SMS2 are significantly upregulated in the model group) [Hu 2016]
Localisation in Mus musculus: plasma membrane (SMS2, predominantly) [Hailemariam 2008]; Golgi membrane (SMS1) [Van der luit 2007]; Golgi membrane [Tafesse 2007]; plasma membrane [Tafesse 2007]; Golgi apparatus (isoform SMS1) [Kidani 2012]; plasma membrane (isoform SMS2) [Kidani 2012, Yeang 2011]; Golgi apparatus (isoform SMS2) [Yeang 2011]; membrane (lipid raft) [Hu 2016]
Source tissue in Mus musculus: BL-6 cell [Albi 2005]; BL-6T cell [Albi 2005]; liver [Dong 2006, Liu 2009a, Sugimoto 2016, Huang 2014, Deng 2012, Sakamoto 2017]; macrophage [Hailemariam 2008, Liu 2009b]; no expression of SMS1 and SMS2 in alkyl-lysophospholipid-resistant S49AR mouse lymphoma cells [Van der luit 2007]; S49 cell (lymphoma cell line, expression of SMS1, not of SMS2) [Van der luit 2007]; fibroblast (isozymes SMS1 and SMS2) [Tafesse 2007]; MEB-4 cell (isozymes SMS1 and SMS2) [Tafesse 2007]; melanoma cell (isozymes SMS1 and SMS2) [Tafesse 2007]; myofibroblast cell line (isozymes SMS1 and SMS2) [Tafesse 2007]; blood plasma [Liu 2009a, Huang 2014, Sakamoto 2017]; cerebellum (in cerebellum, isoform SMS1 is barely detectable both in granule and Purkinje cells while SMS2 is markedly expressed in Purkinje cells and inner granule cells) [Kidani 2012]; hippocampus (in hippocampus, both isoforms SMS1 and SMS2 are expressed in granule cells while SMS2 expression is stronger in dentate gyrus) [Kidani 2012]; neuron (only isoform SMS2 proteins localize in neurites of hippocampal neurons) [Kidani 2012]; MEF cell [Asano 2012]; skeletal muscle [Sugimoto 2016]; white adipose tissue [Sugimoto 2016]; lung [Hu 2016]
Variants in Mus musculus: sphingomyelin synthase 2 knockout deficiency attenuates NFkappaB activation, it impairs TNF receptor 1 recruitment tolipid rafts and TLR4-MD2 complex recruitment to plasma membrane [Hailemariam 2008]; S49AR cells show a defect in the synthesis of sphingomyelin and downregulated SMS1, phenotype, overview. Resistance to ALP can be mimicked by small interfering RNA-induced SMS1 suppression, resulting in sphingomyelin deficiency and blockage of raft-dependent internalization of ALP and induction of apoptosis, overview [Van der luit 2007]; generation of SMS2 KO mice [Sugimoto 2016]
Cloning in Mus musculus: expression in yeast cells [Yang 2006]; adenovirus approach to overexpress SMS1 in mice to investigate the relationship between sphingomyelin synthase and sphingomyelin metabolism [Dong 2006]; adenovirus approach to overexpress SMS2 in mice to investigate the relationship between sphingomyelin synthase and sphingomyelin metabolism [Dong 2006]; gene SMS1 [Van der luit 2007]; expression analysis of isozymes SMS1 and SMS2 by RT-PCR [Tafesse 2007]; expressed in HeLa cells [Yeang 2011]; gene Sgms2, relative real-time PCR expression analysis [Sugimoto 2016]; expression in FreeStyle293 cells [Yukawa 2020]
Application in Mus musculus: medicine (adenovirus-mediated SMS1 overexpression increases lipoprotein atherogenic potential. Such an effect may contribute to the increased plasma sphingomyelin levels observed in animal models of atherosclerosis and in human patients with coronary artery disease) [Dong 2006]; medicine (adenovirus-mediated SMS2 overexpression increases lipoprotein atherogenic potential. Such an effect may contribute to the increased plasma sphingomyelin levels observed in animal models of atherosclerosis and in human patients with coronary artery disease) [Dong 2006]; medicine (regulation of liver SMS2 may be used as treatment for atherosclerosis) [Liu 2009a]; medicine (SMS2 is a potential therapeutic target for treatment of atherosclerosis) [Liu 2009b]; pharmacology (sphingomyelin synthase 2 (SMS2) is a potential therapeutic target for obesity and insulin resistance) [Sugimoto 2016]; medicine (SMS inhibitors might be useful for the treatment of atherosclerosis or coronary artery disease) [Huang 2014]
Names used in Mus musculus: sphingomyelin-synthase [Albi 2005]; phosphatidylcholine:ceramide cholinephosphotransferase 1 [Huitema 2004]; SMS1 [Huitema 2004, Yang 2006, Tafesse 2006, Dong 2006, Van der luit 2007, Tafesse 2007]; sphingomyelin synthase 1 [Yang 2006, Van der luit 2007]; SMS2 [Dong 2006, Hailemariam 2008, Tafesse 2007, Liu 2009a, Liu 2009b, Sugimoto 2016, Hu 2016]; sphingomyelin synthases 1 [Dong 2006]; sphingomyelin synthases 2 [Dong 2006]; sphingomyelin synthase 2 [Hailemariam 2008, Liu 2009a, Liu 2009b, Yeang 2011, Sugimoto 2016, Hu 2016]; SM synthase 1 [Van der luit 2007]; SM synthase [Tafesse 2007, Kidani 2012, Hu 2016]; SMS1 (isoform) [Kidani 2012]; SMS2 (isoform) [Kidani 2012, Yeang 2011]; SMS [Asano 2012, Huang 2014, Deng 2012]; Sgms2 [Sugimoto 2016, Sakamoto 2017]; SGMS1 [Wittmann 2016]

Protein in Rattus norvegicus: studied in [Miro-Obradors 1993, Albi 1999, Albi 2003, Subathra 2011]; Sgms2 (Q4JM44) (Sgms2 (Q4JM44): Sprague-Dawley rats) [Lee 2007]; isozyme SMS1 [Dmitrieva 2008]
Natural substrates and products in Rattus norvegicus: SMS2 may play a crucial role in the lipid metabolism in arosome formation and the plasma membrane restructuring from late round spermatids to early elongating spermatids [Lee 2007]; phosphatidylcholine + ceramide -> sphingomyelin + diacylglycerol (SMS2 is crucial to cellular lipid metabolism) [Lee 2007]; SMS1 is a key enzyme in the sphingomyelin cycle, metabolites of the cycle play an important role in neuronal death after ischemia, mechanism underlying cerebral ischemia, overview [Dmitrieva 2008]
Substrates and products in Rattus norvegicus: sphingomyelin + diacylglycerol -> ceramide + phosphatidylcholine [Albi 2003]; phosphatidylcholine + ceramide -> sphingomyelin + diacylglycerol [Lee 2007]; phosphatidylcholine + ceramide -> sphingomyelin + 1,2-diacyl-sn-glycerol [Subathra 2011]
Activators (+) in Rattus norvegicus: Thioacetamide (thioacetamide-induced increase in microsomal sphingomyelin by a stimulation of sphingomyelin synthase) [Miro-Obradors 1993]; induction of SMS2 during Adjudin-induced AJ restructuring and disruption [Lee 2007]; early response of the SMS1 gene that can be induced by both ischemia and stress [Dmitrieva 2008]
Inhibitors (-) in Rattus norvegicus: D609 [Subathra 2011]
KM in Rattus norvegicus: 0.0356 mM for sphingomyelin [Albi 2003]; 0.112 mM for diacylglycerol [Albi 2003]
Function in Rattus norvegicus: malfunction (down-regulation of isoform SMS1 and SMS2 reduces the localization of the DAG-binding protein, protein kinase D to the Golgi. Inhibition of the enzyme significantly reduces insulin secretion in rat INS-1 cells) [Subathra 2011]; physiological function (isoform SMS1 and SMS2 are capable of regulating trans golgi network-mediated protein trafficking and secretion. Both isoform activities are critical to retain the correct morphology of both cis-Golgi and trans-Golgi network) [Subathra 2011]
Localisation in Rattus norvegicus: microsome [Miro-Obradors 1993]; chromatin [Albi 1999]; nuclear membrane [Albi 1999]; chromatin (high activity. The presence of sphingomyelin synthase in chromatin may have a relevant influence in regulating the diacylglycerol/ceramide ratio at this particular subcellular level) [Albi 2003]; cytosol (low activity) [Albi 2003]; nuclear membrane (low activity) [Albi 2003]; acrosome (SMS2 associates with the developing acrosome beginning in late round spermatids through elongating spermatids. SMS2 may play a crucial role in the arosome formation) [Lee 2007]; cell membrane [Lee 2007]; membrane [Lee 2007, Dmitrieva 2008]; SMS2 topology with intracellular, membrane, and extracellular protein parts, detailed overview, SMS2 tissue expression analysis by immunohistochemistry, immunofluorescence microscopy, and immunogold electron microscopy, overview [Lee 2007]; Golgi apparatus (isoform SMS1 and SMS2) [Subathra 2011]; plasma membrane (isoform SMS2) [Subathra 2011]
Source tissue in Rattus norvegicus: liver [Miro-Obradors 1993, Albi 1999, Albi 2003]; germ cell (primary culture) [Lee 2007]; no activity in Sertoli cells [Lee 2007]; seminiferous epithelium [Lee 2007]; seminiferous tubule [Lee 2007]; Sertoli cell (primary culture) [Lee 2007]; spermatid (expression of SMS2 is limited to late round spermatids and elongating spermatids, not detected in late elongate spermatids. SMS2 associates with the developing acrosome beginning in late round spermatids through elongating spermatids and in the cell membrane. SMS2 may play a crucial role in the plasma membrane restructuring from late round spermatids to early elongating spermatids) [Lee 2007]; testis [Lee 2007]; testis (seminiferous epithelium of adult rat) [Lee 2007]; brain (changes in the mRNA expression of the SMS1 gene occur in rats after focal cerebral ischemia. In damaged ipsilateral cortex in the ischemic cortex, the level of SMS1 transcripts is decreased, overview) [Dmitrieva 2008]; neuron [Dmitrieva 2008]; INS-1 cell [Subathra 2011]
pH optimum in Rattus norvegicus: 8.4 [Albi 2003]
Cloning in Rattus norvegicus: gene SMS2 from testis, DNA and amino acid sequence determination and analysis, sequence comparison, tissue expression analysis, overview [Lee 2007]; SMS2 [Lee 2007]; gene SMS1, expression analysis in healthy and ischemic neurons, effect of permanent middle cerebral artery occlusion on expression of SMS1 transcripts, overview [Dmitrieva 2008]
Names used in Rattus norvegicus: SM synthase [Lee 2007]; SMS2 [Lee 2007]; sphingomyelin synthase 2 [Lee 2007]; SMS1 [Dmitrieva 2008]; sphingomyelin synthase 1 [Dmitrieva 2008]; SMS1 (isoform) [Subathra 2011]; SMS2 (isoform) [Subathra 2011]

Protein in Sus scrofa: SGMS1 (A0AAS4) (SGMS1 (A0AAS4): SMS1) [Guillen 2007]
Inhibitors (-) in Sus scrofa: turpentine leads to downregulation of SMS1 expression in liver [Guillen 2007]
Localisation in Sus scrofa: Golgi membrane [Guillen 2007]
Source tissue in Sus scrofa: aorta [Guillen 2007]; aorta (high expression of SMS1 mRNA) [Guillen 2007]; cecum [Guillen 2007]; cecum (high expression of SMS1 mRNA) [Guillen 2007]; cerebellum (low SMS1 expression level) [Guillen 2007]; cerebrum [Guillen 2007]; cerebrum (moderate expression of SMS1 mRNA) [Guillen 2007]; colon (weak expression of SMS1 mRNA) [Guillen 2007]; colon (low SMS1 expression level) [Guillen 2007]; duodenum [Guillen 2007]; duodenum (moderate expression of SMS1 mRNA) [Guillen 2007]; heart (high expression of SMS1 mRNA) [Guillen 2007]; heart (high SMS1 expression level) [Guillen 2007]; ileum [Guillen 2007]; ileum (high expression of SMS1 mRNA) [Guillen 2007]; jejunum [Guillen 2007]; jejunum (weak expression of SMS1 mRNA) [Guillen 2007]; kidney [Guillen 2007]; kidney (high expression of SMS1 mRNA) [Guillen 2007]; liver [Guillen 2007]; liver (moderate expression of SMS1 mRNA. DEcrease in mRNA expression and protein expression following turpentine treatment) [Guillen 2007]; lung [Guillen 2007]; lung (high expression of SMS1 mRNA) [Guillen 2007]; medulla oblongata [Guillen 2007]; medulla oblongata (weak expression of SMS1 mRNA) [Guillen 2007]; SMS1 tissue expression analysis, overview [Guillen 2007]; spinal cord [Guillen 2007]; spinal cord (high expression of SMS1 mRNA) [Guillen 2007]; spleen [Guillen 2007]; spleen (moderate expression of SMS1 mRNA) [Guillen 2007]; stomach (weak expression of SMS1 mRNA) [Guillen 2007]; stomach (low SMS1 expression level) [Guillen 2007]
Cloning in Sus scrofa: gene SMS1, DNA and amino acid sequence determination and analysis, sequence comparison and phylogenetic analysis, quantitative expression analysis by real-time RT-PCR [Guillen 2007]
Names used in Sus scrofa: phosphatidylcholine:ceramide cholinephosphotransferase 1 [Guillen 2007]; SMS1 [Guillen 2007]; sphingomyelin synthase 1 [Guillen 2007]

Protein in Gallus gallus: SGMS1 (Q7T3T4) (breed Hi-Line Brown) [Man 2011]
Localisation in Gallus gallus: cytoplasm [Man 2011]
Source tissue in Gallus gallus: brain [Man 2011]; heart [Man 2011]; kidney [Man 2011]; liver (highest expression) [Man 2011]; lung [Man 2011]; muscle [Man 2011]; oviduct [Man 2011]; skeletal muscle [Man 2011]; skin [Man 2011]; small intestine [Man 2011]; spleen [Man 2011]; stomach [Man 2011]
Subunits in Gallus gallus: x * 48540, calculated from amino acid sequence [Man 2011]
Molecular weight in Gallus gallus: 48540 Da (x * 48540, calculated from amino acid sequence) [Man 2011]
Cloning in Gallus gallus: expressed in Escherichia coli DH5alpha cells [Man 2011]
Names used in Gallus gallus: SMS1 [Man 2011]; sphingomyelin synthase 1 [Man 2011]

Protein in Pseudomonas aeruginosa: strain PA01 and PAK [Luberto 2003]; studied in [Tafesse 2006]
Substrates and products in Pseudomonas aeruginosa: highly purified sphingomyelin synthase preparation also shows neutral sphingomyelinase activity [Luberto 2003]; phosphatidylcholine + 6-((N-(7-nitrobenz-2-oxa-1,3-diazol-4-yl)amino)hexanoyl)sphingosine => N-hexanoyl-4-nitrobenz-2-oxa-1,3-diazole-sphingomyelin + 1,2-diacylglycerol [Luberto 2003]
Inhibitors (-) in Pseudomonas aeruginosa: Mn2+ (4 mM, about 40% inhibition) [Luberto 2003]; Ni2+ (2 mM, 75% inhibition) [Luberto 2003]; tricyclodecan-9-yl-xanthogenate (i.e. D609) [Luberto 2003]; Zn2+ (0.5 mM, about 95% inhibition) [Luberto 2003]
Source tissue in Pseudomonas aeruginosa: culture medium [Luberto 2003]
pH optimum in Pseudomonas aeruginosa: 7.5-8.5 [Luberto 2003]
pH range in Pseudomonas aeruginosa: 7-9.5 (pH 7: about 50% of maximal activity, pH 9.5: 65% of maximal activity) [Luberto 2003]
Names used in Pseudomonas aeruginosa: PlcH (multifunctional enzyme) [Luberto 2003]

Protein in Caenorhabditis elegans: sms-2 (Q20735), sms-1 (Q9U3D4) [Huitema 2004]
Names used in Caenorhabditis elegans: phosphatidylcholine:ceramide cholinephosphotransferase 1 [Huitema 2004]; phosphatidylcholine:ceramide cholinephosphotransferase 2 [Huitema 2004]; SMS1 [Huitema 2004]; SMS2 [Huitema 2004]

Protein in Plasmodium falciparum: studied in [Elmendorf 1994]
Localisation in Plasmodium falciparum: Plasmodium falciparum exports the Golgi marker sphingomyelin synthase into a tubovesicular network in the cytoplasm of mature erythrocytes [Elmendorf 1994]
Source tissue in Plasmodium falciparum: merozoite (the enzyme is localized within the plasma mebrane) [Elmendorf 1994]; ring stage (exports a substantial fraction of sphingomyelin synthase activity to membranes beyond their plasma membrane) [Elmendorf 1994]; trophozoite (exports a substantial fraction of sphingomyelin synthase activity to membranes beyond their plasma membrane) [Elmendorf 1994]

Protein in Nilaparvata lugens: studied in [Shi 2019]
Function in Nilaparvata lugens: physiological function (sphingomyelins are abundant in Nilaparvata lugens and synthesized by sphingomyelin synthase-like protein SMSL2. Contrary to other insects, high concentrations of sphingomyelins rather than ceramide phosphoethanolamines exist in Nilaparvata lugens. Knockdowns of isoform SMSL2 decrease concentrations of sphingomyelins. The knockdown of SMSL1 or SMSL2 increases female body weight but not that of males) [Shi 2019]
Expression in Nilaparvata lugens: both isoforms SMSL1 and SMSL2 are highly expressed in adults [Shi 2019]
Source tissue in Nilaparvata lugens: malpighian tubule (high expression level of isoform SMSL2) [Shi 2019]
Names used in Nilaparvata lugens: SMSL2 [Shi 2019]

Protein in Mesocricetus auratus: studied in [Allan 1999]
Localisation in Mesocricetus auratus: Golgi trans face [Allan 1999]
Source tissue in Mesocricetus auratus: BHK cell (infected with Semliki forest virus) [Allan 1999]
Names used in Mesocricetus auratus: SM synthase [Allan 1999]

Protein in Cricetulus griseus: studied in [Hanada 1991]
Localisation in Cricetulus griseus: membrane (functional reconstitution of sphingomyelin synthase in Chinese hamster ovary cell membranes) [Hanada 1991]
Source tissue in Cricetulus griseus: CHO cell [Hanada 1991]

Protein in Canis lupus familiaris: studied in [van Helvoort 1994]
Natural substrates and products in Canis lupus familiaris: synthesis of N-6[7-nitro-2,1,3-benzoxadiazol-4-yl]aminohexanoyl-phosphatidylcholine on the basolateral cell surface of MDCK cells occurs via the reverse reaction of a sphingomyelin synthase [van Helvoort 1994]
Source tissue in Canis lupus familiaris: MDCK cell (basolateral cell surface) [van Helvoort 1994]

Protein in Mus musculus C57BL/6N: Sgms2 (Q9D4B1) [Sugimoto 2016]
Natural substrates and products in Mus musculus C57BL/6N: a ceramide + a phosphatidylcholine -> a sphingomyelin + a 1,2-diacyl-sn-glycerol [Sugimoto 2016]

References:
[Albi 2005] Albi, E.; La Porta, C.A.; Cataldi, S.; Magni, M.V. Nuclear sphingomyelin-synthase and protein kinase C delta in melanoma cells (2005), Arch. Biochem. Biophys., 438, 156-161.
[Hanada 1991] Hanada, K.; Horii, M.; Akamatsu, Y. Functional reconstitution of sphingomyelin synthase in Chinese hamster ovary cell membranes (1991), Biochim. Biophys. Acta, 1086, 151-156.
[Allan 1999] Allan, D.; Obradors, M.J. Enzyme distributions in subcellular fractions of BHK cells infected with Semliki forest virus: evidence for a major fraction of sphingomyelin synthase in the trans-Golgi network (1999), Biochim. Biophys. Acta, 1450, 277-287.
[Miro-Obradors 1993] Miro-Obradors, M.J.; Osada, J.; Aylagas, H.; Sanchez-Vegazo, I.; Palacios-Alaiz, E. Microsomal sphingomyelin accumulation in thioacetamide-injured regenerating rat liver: involvement of sphingomyelin synthase activity (1993), Carcinogenesis, 14, 941-946.
[Huitema 2004] Huitema, K.; van den Dikkenberg, J.; Brouwers, J.F.H.M.; Holthuis, J.C.M. Identification of a family of animal sphingomyelin synthases (2004), EMBO J., 23, 33-44.
[Albi 1999] Albi, E.; Magni, M.V. Sphingomyelin synthase in rat liver nuclear membrane and chromatin (1999), FEBS Lett., 460, 369-372.
[Albi 2003] Albi, E.; Lazzarini, R.; Magni, M.V. Reverse sphingomyelin-synthase in rat liver chromatin (2003), FEBS Lett., 549, 152-156.
[Yang 2006] Yang, Z.; Khoury, C.; Jean-Baptiste, G.; Greenwood, M.T. Identification of mouse sphingomyelin synthase 1 as a suppressor of Bax-mediated cell death in yeast (2006), FEMS Yeast Res., 6, 751-762.
[Guillen 2007] Guillen, N.; Navarro, M.A.; Surra, J.C.; Arnal, C.; Fernandez-Juan, M.; Cebrian-Perez, J.A.; Osada, J. Cloning, characterization, expression and comparative analysis of pig Golgi membrane sphingomyelin synthase 1 (2007), Gene, 388, 117-124.
[van Helvoort 1994] van Helvoort, A.; van't Hof, W.; Ritsema, T.; Sandra, A.; van Meer, G. Conversion of diacylglycerol to phosphatidylcholine on the basolateral surface of epithelial (Madin-Darby canine kidney) cells. Evidence for the reverse action of a sphingomyelin synthase (1994), J. Biol. Chem., 269, 1763-1769.
[Luberto 2003] Luberto, C.; Stonehouse, M.J.; Collins, E.A.; Marchesini, N.; El-Bawab, S.; Vasil, A.I.; Vasil, M.L.; Hannun, Y.A. Purification, characterization, and identification of a sphingomyelin synthase from Pseudomonas aeruginosa. PlcH is a multifunctional enzyme (2003), J. Biol. Chem., 278, 32733-32743.
[Tafesse 2006] Tafesse, F.G.; Ternes, P.; Holthuis, J.C. The multigenic sphingomyelin synthase family (2006), J. Biol. Chem., 281, 29421-29425.
[Elmendorf 1994] Elmendorf, H.G.; Haldar, K. Plasmodium falciparum exports the Golgi marker sphingomyelin synthase into a tubovesicular network in the cytoplasm of mature erythrocytes (1994), J. Cell Biol., 124, 449-462.
[Lee 2007] Lee, N.P.; Mruk, D.D.; Xia, W.; Cheng, C.Y. Cellular localization of sphingomyelin synthase 2 in the seminiferous epithelium of adult rat testes (2007), J. Endocrinol., 192, 17-32.
[Dong 2006] Dong, J.; Liu, J.; Lou, B.; Li, Z.; Ye, X.; Wu, M.; Jiang, X.C. Adenovirus-mediated overexpression of sphingomyelin synthases 1 and 2 increases the atherogenic potential in mice (2006), J. Lipid Res., 47, 1307-1314.
[Hailemariam 2008] Hailemariam, T.K.; Huan, C.; Liu, J.; Li, Z.; Roman, C.; Kalbfeisch, M.; Bui, H.H.; Peake, D.A.; Kuo, M.; Cao, G.; Wadgaonkar, R.; Jiang, X. Sphingomyelin synthase 2 deficiency attenuates NFkappaB activation (2008), Arterioscler. Thromb. Vasc. Biol., 28, 1519-1526.
[Van der luit 2007] Van der luit, A.H.; Budde, M.; Zerp, S.; Caan, W.; Klarenbeek, J.B.; Verheij, M.; van Blitterswijk, W.J. Resistance to alkyl-lysophospholipid-induced apoptosis due to downregulated sphingomyelin synthase 1 expression with consequent sphingomyelin- and cholesterol-deficiency in lipid rafts (2007), Biochem. J., 401, 541-549.
[Dmitrieva 2008] Dmitrieva, V.G.; Torshina, E.V.; Yuzhakov, V.V.; Povarova, O.V.; Skvortsova, V.I.; Limborska, S.A.; Dergunova, L.V. Expression of sphingomyelin synthase 1 gene in rat brain focal ischemia (2008), Brain Res., 1188, 222-227.
[Tafesse 2007] Tafesse, F.G.; Huitema, K.; Hermansson, M.; van der Poel, S.; van den Dikkenberg, J.; Uphoff, A.; Somerharju, P.; Holthuis, J.C. Both sphingomyelin synthases SMS1 and SMS2 are required for sphingomyelin homeostasis and growth in human HeLa cells (2007), J. Biol. Chem., 282, 17537-17547.
[Liu 2009a] Liu, J.; Zhang, H.; Li, Z.; Hailemariam, T.K.; Chakraborty, M.; Jiang, K.; Qiu, D.; Bui, H.H.; Peake, D.A.; Kuo, M.S.; Wadgaonkar, R.; Cao, G.; Jiang, X.C. Sphingomyelin synthase 2 is one of the determinants for plasma and liver sphingomyelin levels in mice (2009), Arterioscler. Thromb. Vasc. Biol., 29, 850-856.
[Liu 2009b] Liu, J.; Huan, C.; Chakraborty, M.; Zhang, H.; Lu, D.; Kuo, M.S.; Cao, G.; Jiang, X.C. Macrophage sphingomyelin synthase 2 deficiency decreases atherosclerosis in mice (2009), Circ. Res., 105, 295-303.
[Kidani 2012] Kidani, Y.; Ohshima, K.; Sakai, H.; Kohno, T.; Baba, A.; Hattori, M. Differential localization of sphingomyelin synthase isoforms in neurons regulates sphingomyelin cluster formation (2012), Biochem. Biophys. Res. Commun., 417, 1014-1017.
[Man 2011] Man, C.; Lee, J. Molecular cloning, sequence characterization, and tissue expression analysis of chicken sphingomyelin synthase 1 (SMS1) (2011), Mol. Cell. Biochem., 357, 353-361.
[Asano 2012] Asano, S.; Kitatani, K.; Taniguchi, M.; Hashimoto, M.; Zama, K.; Mitsutake, S.; Igarashi, Y.; Takeya, H.; Kigawa, J.; Hayashi, A.; Umehara, H.; Okazaki, T. Regulation of cell migration by sphingomyelin synthases: sphingomyelin in lipid rafts decreases responsiveness to signaling by the CXCL12/CXCR4 pathway (2012), Mol. Cell. Biol., 32, 3242-3252.
[Yeang 2011] Yeang, C.; Ding, T.; Chirico, W.J.; Jiang, X.C. Subcellular targeting domains of sphingomyelin synthase 1 and 2 (2011), Nutr. Metab., 8, 89.
[Subathra 2011] Subathra, M.; Qureshi, A.; Luberto, C. Sphingomyelin synthases regulate protein trafficking and secretion (2011), PLoS ONE, 6, e23644.
[Sugimoto 2016] Sugimoto, M.; Shimizu, Y.; Zhao, S.; Ukon, N.; Nishijima, K.; Wakabayashi, M.; Yoshioka, T.; Higashino, K.; Numata, Y.; Okuda, T.; Tamaki, N.; Hanamatsu, H.; Igarashi, Y.; Kuge, Y. Characterization of the role of sphingomyelin synthase 2 in glucose metabolism in whole-body and peripheral tissues in mice (2016), Biochim. Biophys. Acta, 1861, 688-702.
[Huang 2014] Huang, T.; Li, X.; Hu, S.; Zhao, B.; Chen, P.; Liu, X.; Ye, D.; Cheng, N. Analysis of fluorescent ceramide and sphingomyelin analogs: a novel approach for in vivo monitoring of sphingomyelin synthase activity (2014), Lipids, 49, 1071-1079.
[Hu 2016] Hu, S.; Ding, Y.; Gong, J.; Yan, N. Sphingomyelin synthase 2 affects CD14-associated induction of NF kappaB by lipopolysaccharides in acute lung injury in mice (2016), Mol. Med. Rep., 14, 3301-3306.
[Deng 2012] Deng, X.; Sun, H.; Gao, X.; Gong, H.; Lu, W.; Chu, Y.; Zhou, L.; Ye., D. Development, validation, and application of a novel method for mammalian sphingomyelin synthase activity measurement (2012), Anal. Lett., 45, 1581-1589 .
[Sakamoto 2017] Sakamoto, H.; Yoshida, T.; Sanaki, T.; Shigaki, S.; Morita, H.; Oyama, M.; Mitsui, M.; Tanaka, Y.; Nakano, T.; Mitsutake, S.; Igarashi, Y.; Takemoto, H. Possible roles of long-chain sphingomyelines and sphingomyelin synthase 2 in mouse macrophage inflammatory response (2017), Biochem. Biophys. Res. Commun., 482, 202-207 .
[Yukawa 2020] Yukawa, T.; Nakahata, T.; Okamoto, R.; Ishichi, Y.; Miyamoto, Y.; Nishimura, S.; Oikawa, T.; Kubo, K.; Adachi, R.; Satomi, Y.; Nakakariya, M.; Amano, N.; Kamaura, M.; Matsunaga, N. Discovery of 1,8-naphthyridin-2-one derivative as a potent and selective sphingomyelin synthase 2 inhibitor (2020), Bioorg. Med. Chem., 28, 115376 .
[Shi 2019] Shi, X.; Zhang, H.; Chen, M.; Zhang, Y.; Zhu, M.; Zhang, M.; Li, F.; Wratten, S.; Zhou, W.; Mao, C.; Zhu, Z. Two sphingomyelin synthase homologues regulate body weight and sphingomyelin synthesis in female brown planthopper, N. lugens (Stal) (2019), Insect Mol. Biol., 28, 253-263 .
[Wittmann 2016] Wittmann, A.; Grimm, M.O.; Scherthan, H.; Horsch, M.; Beckers, J.; Fuchs, H.; Gailus-Durner, V.; Hrabe de Angelis, M.; Ford, S.J.; Burton, N.C.; Razansky, D.; Truembach, D.; Aichler, M.; Walch, A.K.; Calzada-Wack, J.; Neff, F.; Wurst, W.; Hartmann, T.; Floss, T. Sphingomyelin synthase 1 is essential for male fertility in mice (2016), PLoS ONE, 11, e0164298 .